Common KEGG metabolic pathway
Effects of an external magnetic field on microbial functional genes and metabolism of activated sludge based on metagenomic sequencing. Shuying Geng, et al. Sci Rep. 2020;10:8818. PMC7264255, F6
